Organism: Schizosaccharomyces pombe
Source: Gene Ontology annotations (PomBase)

Targets (186):
- etd1 (SPAC1006.08), Spg1-binding protein Etd1: target of RNA polymerase II cis-regulatory region sequence-specific DNA binding, high-throughput direct assay, PMID 40015273
- pma1 (SPAC1071.10c), P3-type proton ATPase Pma1: target of RNA polymerase II cis-regulatory region sequence-specific DNA binding, high-throughput direct assay, PMID 40015273
- ppk1 (SPAC110.01), serine/threonine protein kinase Ppk1: target of RNA polymerase II cis-regulatory region sequence-specific DNA binding, high-throughput direct assay, PMID 40015273
- SPOM_SPAC110.06 (SPAC110.06), uncharacterized protein: target of RNA polymerase II cis-regulatory region sequence-specific DNA binding, high-throughput direct assay, PMID 40015273
- gas5 (SPAC11E3.13c), 1,3-beta-glucanosyltransferase Gas5: target of RNA polymerase II cis-regulatory region sequence-specific DNA binding, high-throughput direct assay, PMID 40015273
- rcl1 (SPAC12G12.06c), rRNA processing protein: target of RNA polymerase II cis-regulatory region sequence-specific DNA binding, high-throughput direct assay, PMID 40015273
- cpn1 (SPAC12G12.07c), caprin: target of RNA polymerase II cis-regulatory region sequence-specific DNA binding, high-throughput direct assay, PMID 40015273
- mrpl6 (SPAC12G12.08), mitochondrial 54S ribosomal protein uL6m: target of RNA polymerase II cis-regulatory region sequence-specific DNA binding, high-throughput direct assay, PMID 40015273
- pun1 (SPAC15A10.09c), SUR7 family protein: target of RNA polymerase II cis-regulatory region sequence-specific DNA binding, high-throughput direct assay, PMID 40015273
- mde6 (SPAC15A10.10), muskelin: target of RNA polymerase II cis-regulatory region sequence-specific DNA binding, high-throughput direct assay, PMID 40015273
- qtr1 (SPAC1687.19c), queuine tRNA-ribosyltransferase: target of RNA polymerase II cis-regulatory region sequence-specific DNA binding, high-throughput direct assay, PMID 40015273
- rho4 (SPAC16A10.04), Rho family GTPase Rho4: target of RNA polymerase II cis-regulatory region sequence-specific DNA binding, high-throughput direct assay, PMID 40015273
- SPOM_SPAC17A2.10C (SPAC17A2.10c), uncharacterized protein: target of RNA polymerase II cis-regulatory region sequence-specific DNA binding, high-throughput direct assay, PMID 40015273
- SPOM_SPAC17A2.11 (SPAC17A2.11), uncharacterized protein: target of RNA polymerase II cis-regulatory region sequence-specific DNA binding, high-throughput direct assay, PMID 40015273
- rrp1 (SPAC17A2.12), ATP-dependent DNA helicase: target of RNA polymerase II cis-regulatory region sequence-specific DNA binding, high-throughput direct assay, PMID 40015273
- gas1 (SPAC19B12.02c), 1,3-beta-glucanosyltransferase Gas1: target of RNA polymerase II cis-regulatory region sequence-specific DNA binding, high-throughput direct assay, PMID 40015273
- plb1 (SPAC1A6.04c), lysophospholipase 1: target of RNA polymerase II cis-regulatory region sequence-specific DNA binding, high-throughput direct assay, PMID 40015273
- ght3 (SPAC1F8.01), plasma membrane gluconate:proton symporter Ght3: target of RNA polymerase II cis-regulatory region sequence-specific DNA binding, high-throughput direct assay, PMID 40015273
- cdc15 (SPAC20G8.05c), F-BAR domain protein Cdc15: target of RNA polymerase II cis-regulatory region sequence-specific DNA binding, high-throughput direct assay, PMID 40015273
- not1 (SPAC20G8.06), CCR4-Not complex subunit Not1: target of RNA polymerase II cis-regulatory region sequence-specific DNA binding, high-throughput direct assay, PMID 40015273
- SPOM_SPAC22F8.03C (SPAC22F8.03c), uncharacterized protein: target of RNA polymerase II cis-regulatory region sequence-specific DNA binding, high-throughput direct assay, PMID 40015273
- plo1 (SPAC23C11.16), Polo kinase Plo1: target of RNA polymerase II cis-regulatory region sequence-specific DNA binding, high-throughput direct assay, PMID 40015273
- bet1 (SPAC23C4.13), SNARE protein Bet1: target of RNA polymerase II cis-regulatory region sequence-specific DNA binding, high-throughput direct assay, PMID 40015273
- hxk1 (SPAC24H6.04), hexokinase 1: target of RNA polymerase II cis-regulatory region sequence-specific DNA binding, high-throughput direct assay, PMID 40015273
- cdc25 (SPAC24H6.05), protein tyrosine phosphatase Cdc25: target of RNA polymerase II cis-regulatory region sequence-specific DNA binding, high-throughput direct assay, PMID 40015273
- SPOM_SPAC26F1.11 (SPAC26F1.11), uncharacterized protein: target of RNA polymerase II cis-regulatory region sequence-specific DNA binding, high-throughput direct assay, PMID 40015273
- aif1 (SPAC26F1.14c), flavoprotein: target of RNA polymerase II cis-regulatory region sequence-specific DNA binding, high-throughput direct assay, PMID 40015273
- SPOM_SPAC26H5.09C (SPAC26H5.09c), gfo/idh/mocA family oxidoreductase: target of RNA polymerase II cis-regulatory region sequence-specific DNA binding, high-throughput direct assay, PMID 40015273
- SPOM_SPAC27D7.11C (SPAC27D7.11c), But2 family protein: target of RNA polymerase II cis-regulatory region sequence-specific DNA binding, high-throughput direct assay, PMID 40015273
- SPOM_SPAC29A4.02C (SPAC29A4.02c), translation elongation factor EF-1 gamma subunit: target of RNA polymerase II cis-regulatory region sequence-specific DNA binding, high-throughput direct assay, PMID 40015273
- mrps9 (SPAC29A4.03c), mitochondrial 37S ribosomal protein uS9m Mrps9: target of RNA polymerase II cis-regulatory region sequence-specific DNA binding, high-throughput direct assay, PMID 40015273
- nrd1 (SPAC2F7.11), RNA-binding protein Nrd1: target of RNA polymerase II cis-regulatory region sequence-specific DNA binding, high-throughput direct assay, PMID 40015273
- eta2 (SPAC31G5.10), RNA polymerase I termination factor, Myb family Eta2: target of RNA polymerase II cis-regulatory region sequence-specific DNA binding, high-throughput direct assay, PMID 40015273
- dbl4 (SPAC328.02), ubiquitin-protein ligase: target of RNA polymerase II cis-regulatory region sequence-specific DNA binding, high-throughput direct assay, PMID 40015273
- tps1 (SPAC328.03), alpha,alpha-trehalose-phosphate synthase (UDP-forming): target of RNA polymerase II cis-regulatory region sequence-specific DNA binding, high-throughput direct assay, PMID 40015273
- spo12 (SPAC3F10.15c), Spo12 family nuclear protein: target of RNA polymerase II cis-regulatory region sequence-specific DNA binding, high-throughput direct assay, PMID 40015273
- SPOM_SPAC3F10.16C (SPAC3F10.16c), HSR1-like GTP-binding protein: target of RNA polymerase II cis-regulatory region sequence-specific DNA binding, high-throughput direct assay, PMID 40015273
- ltv1 (SPAC3F10.17), ribosome biogenesis protein Ltv1: target of RNA polymerase II cis-regulatory region sequence-specific DNA binding, high-throughput direct assay, PMID 40015273
- myp2 (SPAC4A8.05c), Myo3-like myosin II heavy chain myp2: target of RNA polymerase II cis-regulatory region sequence-specific DNA binding, high-throughput direct assay, PMID 40015273
- cmc4 (SPAC4F10.22), protein Cmc4: target of RNA polymerase II cis-regulatory region sequence-specific DNA binding, high-throughput direct assay, PMID 40015273
- hxk2 (SPAC4F8.07c), hexokinase 2: target of RNA polymerase II cis-regulatory region sequence-specific DNA binding, high-throughput direct assay, PMID 40015273
- mug114 (SPAC4F8.08), protein mug114: target of RNA polymerase II cis-regulatory region sequence-specific DNA binding, high-throughput direct assay, PMID 40015273
- mug115 (SPAC56F8.14c), protein mug115: target of RNA polymerase II cis-regulatory region sequence-specific DNA binding, high-throughput direct assay, PMID 40015273
- SPOM_SPAC56F8.15 (SPAC56F8.15), uncharacterized protein: target of RNA polymerase II cis-regulatory region sequence-specific DNA binding, high-throughput direct assay, PMID 40015273
- acp2 (SPAC631.01c), F-actin-capping protein beta subunit acp2: target of RNA polymerase II cis-regulatory region sequence-specific DNA binding, high-throughput direct assay, PMID 40015273
- bdf2 (SPAC631.02), bromodomain-containing protein: target of RNA polymerase II cis-regulatory region sequence-specific DNA binding, high-throughput direct assay, PMID 40015273
- SPOM_SPAC6B12.14C (SPAC6B12.14c), uncharacterized protein: target of RNA polymerase II cis-regulatory region sequence-specific DNA binding, high-throughput direct assay, PMID 40015273
- SPOM_SPAC6G10.10C (SPAC6G10.10c), uncharacterized protein: target of RNA polymerase II cis-regulatory region sequence-specific DNA binding, high-throughput direct assay, PMID 40015273
- ubi3 (SPAC6G10.11c), ubiquitin-40S ribosomal protein S31 fusion protein: target of RNA polymerase II cis-regulatory region sequence-specific DNA binding, high-throughput direct assay, PMID 40015273
- ace2 (SPAC6G10.12c), DNA-binding transcription factor Ace2: target of RNA polymerase II cis-regulatory region sequence-specific DNA binding, high-throughput direct assay, PMID 40015273
- slp1 (SPAC821.08c), ubiquitin ligase Slp1: target of RNA polymerase II cis-regulatory region sequence-specific DNA binding, high-throughput direct assay, PMID 40015273
- inv2 (SPAC8E11.01c), beta-fructofuranosidase: target of RNA polymerase II cis-regulatory region sequence-specific DNA binding, high-throughput direct assay, PMID 40015273
- rad24 (SPAC8E11.02c), 14-3-3 protein Rad24: target of RNA polymerase II cis-regulatory region sequence-specific DNA binding, high-throughput direct assay, PMID 40015273
- SPOM_SPACUNK4.15 (SPACUNK4.15), 2',3'-cyclic-nucleotide 3'-phosphodiesterase: target of RNA polymerase II cis-regulatory region sequence-specific DNA binding, high-throughput direct assay, PMID 40015273
- uaf2 (SPAP8A3.06), U2 auxiliary factor small subunit Uaf2: target of RNA polymerase II cis-regulatory region sequence-specific DNA binding, high-throughput direct assay, PMID 40015273
- SPOM_SPAP8A3.07C (SPAP8A3.07c), phospho-2-dehydro-3-deoxyheptonate aldolase: target of RNA polymerase II cis-regulatory region sequence-specific DNA binding, high-throughput direct assay, PMID 40015273
- cdc4 (SPAP8A3.08), myosin II light chain cdc4: target of RNA polymerase II cis-regulatory region sequence-specific DNA binding, high-throughput direct assay, PMID 40015273
- pfl2 (SPAPB15E9.01c), protein Pfl2: target of RNA polymerase II cis-regulatory region sequence-specific DNA binding, high-throughput direct assay, PMID 40015273
- cts2 (SPAPB1E7.04c), chitinase: target of RNA polymerase II cis-regulatory region sequence-specific DNA binding, high-throughput direct assay, PMID 40015273
- SPOM_SPATRNALYS.05 (SPATRNALYS.05), tRNA-Lys: target of RNA polymerase II cis-regulatory region sequence-specific DNA binding, high-throughput direct assay, PMID 40015273
- exg1 (SPBC1105.05), cell wall glucan 1,6-beta-glucosidase Exg1: target of RNA polymerase II cis-regulatory region sequence-specific DNA binding, high-throughput direct assay, PMID 40015273
- dfg502 (SPBC1198.07c), mannan endo-1,6-alpha-mannosidase: target of RNA polymerase II cis-regulatory region sequence-specific DNA binding, high-throughput direct assay, PMID 40015273
- dug1 (SPBC1198.08), dipeptidase Dug1: target of RNA polymerase II cis-regulatory region sequence-specific DNA binding, high-throughput direct assay, PMID 40015273
- imp2 (SPBC11C11.02), F-BAR domain protein Imp2: target of RNA polymerase II cis-regulatory region sequence-specific DNA binding, high-throughput direct assay, PMID 40015273
- alp1 (SPBC11C11.04c), tubulin-specific chaperone cofactor D Alp1: target of RNA polymerase II cis-regulatory region sequence-specific DNA binding, high-throughput direct assay, PMID 40015273
- knh1 (SPBC11C11.05), KRE9-like protein: target of RNA polymerase II cis-regulatory region sequence-specific DNA binding, high-throughput direct assay, PMID 40015273
- mef1 (SPBC1306.01c), mitochondrial translation elongation factor G: target of RNA polymerase II cis-regulatory region sequence-specific DNA binding, high-throughput direct assay, PMID 40015273
- trm734 (SPBC1306.02), protein Trm734: target of RNA polymerase II cis-regulatory region sequence-specific DNA binding, high-throughput direct assay, PMID 40015273
- ght4 (SPBC1683.08), hexose transporter Ght4: target of RNA polymerase II cis-regulatory region sequence-specific DNA binding, high-throughput direct assay, PMID 40015273
- fhn1 (SPBC1685.13), eisosome assembly protein Fhn1: target of RNA polymerase II cis-regulatory region sequence-specific DNA binding, high-throughput direct assay, PMID 40015273
- fkh2 (SPBC16G5.15c), DNA-binding forkhead transcription factor Fkh2: target of RNA polymerase II cis-regulatory region sequence-specific DNA binding, high-throughput direct assay, PMID 40015273
- top1 (SPBC1703.14c), DNA topoisomerase I: target of RNA polymerase II cis-regulatory region sequence-specific DNA binding, high-throughput direct assay, PMID 40015273
- tam11 (SPBC17D1.17), protein tam11: target of RNA polymerase II cis-regulatory region sequence-specific DNA binding, high-throughput direct assay, PMID 40015273
- rps3002 (SPBC19G7.03c), 40S ribosomal protein eS30: target of RNA polymerase II cis-regulatory region sequence-specific DNA binding, high-throughput direct assay, PMID 40015273
- SPOM_SPBC19G7.04 (SPBC19G7.04), protein-DNA covalent cross-linking repair protein: target of RNA polymerase II cis-regulatory region sequence-specific DNA binding, high-throughput direct assay, PMID 40015273
- uds1 (SPBC27.04), septation protein Uds1: target of RNA polymerase II cis-regulatory region sequence-specific DNA binding, high-throughput direct assay, PMID 40015273
- atf1 (SPBC29B5.01), Atf-CREB family transcription factor Atf1: target of RNA polymerase II cis-regulatory region sequence-specific DNA binding, high-throughput direct assay, PMID 40015273
- rep2 (SPBC2F12.11c), transcriptional activator MBF subunit Rep2: target of RNA polymerase II cis-regulatory region sequence-specific DNA binding, high-throughput direct assay, PMID 40015273
- cay1 (SPBC2F12.12c), cactin: target of RNA polymerase II cis-regulatory region sequence-specific DNA binding, high-throughput direct assay, PMID 40015273
- klp5 (SPBC2F12.13), kinesin-8 family plus-end directed microtubule motor Klp5: target of RNA polymerase II cis-regulatory region sequence-specific DNA binding, high-throughput direct assay, PMID 40015273
- gua1 (SPBC2F12.14c), IMP dehydrogenase Gua1: target of RNA polymerase II cis-regulatory region sequence-specific DNA binding, high-throughput direct assay, PMID 40015273
- SPOM_SPBC31A8.02 (SPBC31A8.02), pseudo: target of RNA polymerase II cis-regulatory region sequence-specific DNA binding, high-throughput direct assay, PMID 40015273
- SPOM_SPBC31F10.17C (SPBC31F10.17c), uncharacterized protein: target of RNA polymerase II cis-regulatory region sequence-specific DNA binding, high-throughput direct assay, PMID 40015273
- tdh1 (SPBC32F12.11), glyceraldehyde-3-phosphate dehydrogenase Tdh1: target of RNA polymerase II cis-regulatory region sequence-specific DNA binding, high-throughput direct assay, PMID 40015273
- nep2 (SPBC32H8.02c), NEDD8 protease Nep2: target of RNA polymerase II cis-regulatory region sequence-specific DNA binding, high-throughput direct assay, PMID 40015273
- git5 (SPBC32H8.07), G protein beta subunit Git5: target of RNA polymerase II cis-regulatory region sequence-specific DNA binding, high-throughput direct assay, PMID 40015273
- omh5 (SPBC32H8.08c), Golgi alpha-1,2-mannosyltransferase Omh5: target of RNA polymerase II cis-regulatory region sequence-specific DNA binding, high-throughput direct assay, PMID 40015273
- wdr8 (SPBC32H8.09), WD repeat-containing protein: target of RNA polymerase II cis-regulatory region sequence-specific DNA binding, high-throughput direct assay, PMID 40015273
- SPOM_SPBC32H8.15 (SPBC32H8.15), uncharacterized protein: target of RNA polymerase II cis-regulatory region sequence-specific DNA binding, high-throughput direct assay, PMID 40015273
- SPOM_SPBC36.02C (SPBC36.02c), spermidine family transporter: target of RNA polymerase II cis-regulatory region sequence-specific DNA binding, high-throughput direct assay, PMID 40015273
- but2 (SPBC3D6.02), But2 family protein But2: target of RNA polymerase II cis-regulatory region sequence-specific DNA binding, high-throughput direct assay, PMID 40015273
- SPOM_SPBC3H7.05C (SPBC3H7.05c), uncharacterized protein: target of RNA polymerase II cis-regulatory region sequence-specific DNA binding, high-throughput direct assay, PMID 40015273
- wpl1 (SPBC428.17c), WAPL family protein: target of RNA polymerase II cis-regulatory region sequence-specific DNA binding, high-throughput direct assay, PMID 40015273
- cdt1 (SPBC428.18), DNA replication licensing factor Cdt1: target of RNA polymerase II cis-regulatory region sequence-specific DNA binding, high-throughput direct assay, PMID 40015273
- SPBC460.02c: target of RNA polymerase II cis-regulatory region sequence-specific DNA binding, high-throughput direct assay, PMID 40015273
- asn2 (SPBC4F6.11c), asparagine synthase: target of RNA polymerase II cis-regulatory region sequence-specific DNA binding, high-throughput direct assay, PMID 40015273
- pxl1 (SPBC4F6.12), paxillin-like protein Pxl1: target of RNA polymerase II cis-regulatory region sequence-specific DNA binding, high-throughput direct assay, PMID 40015273
- ssb1 (SPBC660.13c), DNA replication factor A subunit Ssb1: target of RNA polymerase II cis-regulatory region sequence-specific DNA binding, high-throughput direct assay, PMID 40015273
- mik1 (SPBC660.14), M phase inhibitor protein kinase Mik1: target of RNA polymerase II cis-regulatory region sequence-specific DNA binding, high-throughput direct assay, PMID 40015273
- SPOM_SPCC1235.01 (SPCC1235.01), uncharacterized protein: target of RNA polymerase II cis-regulatory region sequence-specific DNA binding, high-throughput direct assay, PMID 40015273
- ags1 (SPCC1281.01), cell wall alpha-1,3-glucan synthase Ags1: target of RNA polymerase II cis-regulatory region sequence-specific DNA binding, high-throughput direct assay, PMID 40015273
- fyu1 (SPCC1322.04), UTP-glucose-1-phosphate uridylyltransferase: target of RNA polymerase II cis-regulatory region sequence-specific DNA binding, high-throughput direct assay, PMID 40015273
- mug163 (SPCC1620.03), protein mug163: target of RNA polymerase II cis-regulatory region sequence-specific DNA binding, high-throughput direct assay, PMID 40015273
- rpl1902 (SPCC1682.14), 60S ribosomal protein L19: target of RNA polymerase II cis-regulatory region sequence-specific DNA binding, high-throughput direct assay, PMID 40015273
- mug122 (SPCC1682.15), PX/PXA domain protein: target of RNA polymerase II cis-regulatory region sequence-specific DNA binding, high-throughput direct assay, PMID 40015273
- nic1 (SPCC1884.02), plasma membrane NiCoT heavy metal ion transmembrane transporter Nic1: target of RNA polymerase II cis-regulatory region sequence-specific DNA binding, high-throughput direct assay, PMID 40015273
- pac4 (SPCC24B10.16c), proteasome assembly chaperone Pac4: target of RNA polymerase II cis-regulatory region sequence-specific DNA binding, high-throughput direct assay, PMID 40015273
- emp24 (SPCC24B10.17), COPII-coated vesicle-associated protein Emp24: target of RNA polymerase II cis-regulatory region sequence-specific DNA binding, high-throughput direct assay, PMID 40015273
- SPOM_SPCC24B10.18 (SPCC24B10.18), uncharacterized protein: target of RNA polymerase II cis-regulatory region sequence-specific DNA binding, high-throughput direct assay, PMID 40015273
- tpi1 (SPCC24B10.21), triose-phosphate isomerase Tpi1: target of RNA polymerase II cis-regulatory region sequence-specific DNA binding, high-throughput direct assay, PMID 40015273
- pog1 (SPCC24B10.22), DNA polymerase: target of RNA polymerase II cis-regulatory region sequence-specific DNA binding, high-throughput direct assay, PMID 40015273
- efm2 (SPCC338.11c), methyltransferase Rrg1: target of RNA polymerase II cis-regulatory region sequence-specific DNA binding, high-throughput direct assay, PMID 40015273
- pbi2 (SPCC338.12), proteinase B inhibitor Pbi2: target of RNA polymerase II cis-regulatory region sequence-specific DNA binding, high-throughput direct assay, PMID 40015273
- cog4 (SPCC338.13), COG complex subunit Cog4: target of RNA polymerase II cis-regulatory region sequence-specific DNA binding, high-throughput direct assay, PMID 40015273
- SPOM_SPCC417.15 (SPCC417.15), uncharacterized protein: target of RNA polymerase II cis-regulatory region sequence-specific DNA binding, high-throughput direct assay, PMID 40015273
- SPOM_SPCC417.16 (SPCC417.16), NADH:ubiquinone reductase complex subunit: target of RNA polymerase II cis-regulatory region sequence-specific DNA binding, high-throughput direct assay, PMID 40015273
- mus81 (SPCC4G3.05c), Holliday junction resolvase subunit Mus81: target of RNA polymerase II cis-regulatory region sequence-specific DNA binding, high-throughput direct assay, PMID 40015273
- mrpl4 (SPCC4G3.06c), mitochondrial 54S ribosomal protein uL29m: target of RNA polymerase II cis-regulatory region sequence-specific DNA binding, high-throughput direct assay, PMID 40015273
- duc1 (SPCC594.01), protein duc1: target of RNA polymerase II cis-regulatory region sequence-specific DNA binding, high-throughput direct assay, PMID 40015273
- aah1 (SPCC757.12), GPI-anchored glycosyl hydrolase family 13 protein: target of RNA polymerase II cis-regulatory region sequence-specific DNA binding, high-throughput direct assay, PMID 40015273
- wtf24 (SPCC830.02), pseudo: target of RNA polymerase II cis-regulatory region sequence-specific DNA binding, high-throughput direct assay, PMID 40015273
- brl2 (SPCC970.10c), histone H2B-K119 ubiquitin ligase complex (HULC) subunit, ubiquitin-protein ligase E3 Brl2: target of RNA polymerase II cis-regulatory region sequence-specific DNA binding, high-throughput direct assay, PMID 40015273
- meu3 (SPNCRNA.07), ncRNA: target of RNA polymerase II cis-regulatory region sequence-specific DNA binding, high-throughput direct assay, PMID 40015273
- SPOM_SPNCRNA.100 (SPNCRNA.100), ncRNA: target of RNA polymerase II cis-regulatory region sequence-specific DNA binding, high-throughput direct assay, PMID 40015273
- SPOM_SPNCRNA.1033 (SPNCRNA.1033), ncRNA: target of RNA polymerase II cis-regulatory region sequence-specific DNA binding, high-throughput direct assay, PMID 40015273
- SPOM_SPNCRNA.1051 (SPNCRNA.1051), ncRNA: target of RNA polymerase II cis-regulatory region sequence-specific DNA binding, high-throughput direct assay, PMID 40015273
- SPOM_SPNCRNA.1054 (SPNCRNA.1054), ncRNA: target of RNA polymerase II cis-regulatory region sequence-specific DNA binding, high-throughput direct assay, PMID 40015273
- SPOM_SPNCRNA.1069 (SPNCRNA.1069), ncRNA: target of RNA polymerase II cis-regulatory region sequence-specific DNA binding, high-throughput direct assay, PMID 40015273
- SPOM_SPNCRNA.1073 (SPNCRNA.1073), ncRNA: target of RNA polymerase II cis-regulatory region sequence-specific DNA binding, high-throughput direct assay, PMID 40015273
- SPOM_SPNCRNA.1116 (SPNCRNA.1116), ncRNA: target of RNA polymerase II cis-regulatory region sequence-specific DNA binding, high-throughput direct assay, PMID 40015273
- SPOM_SPNCRNA.1133 (SPNCRNA.1133), ncRNA: target of RNA polymerase II cis-regulatory region sequence-specific DNA binding, high-throughput direct assay, PMID 40015273
- SPOM_SPNCRNA.1139 (SPNCRNA.1139), ncRNA: target of RNA polymerase II cis-regulatory region sequence-specific DNA binding, high-throughput direct assay, PMID 40015273
- SPOM_SPNCRNA.1165 (SPNCRNA.1165), ncRNA: target of RNA polymerase II cis-regulatory region sequence-specific DNA binding, high-throughput direct assay, PMID 40015273
- SPOM_SPNCRNA.1218 (SPNCRNA.1218), ncRNA: target of RNA polymerase II cis-regulatory region sequence-specific DNA binding, high-throughput direct assay, PMID 40015273
- SPOM_SPNCRNA.122 (SPNCRNA.122), ncRNA: target of RNA polymerase II cis-regulatory region sequence-specific DNA binding, high-throughput direct assay, PMID 40015273
- SPOM_SPNCRNA.1278 (SPNCRNA.1278), ncRNA: target of RNA polymerase II cis-regulatory region sequence-specific DNA binding, high-throughput direct assay, PMID 40015273
- SPOM_SPNCRNA.1318 (SPNCRNA.1318), ncRNA: target of RNA polymerase II cis-regulatory region sequence-specific DNA binding, high-throughput direct assay, PMID 40015273
- SPOM_SPNCRNA.1323 (SPNCRNA.1323), ncRNA: target of RNA polymerase II cis-regulatory region sequence-specific DNA binding, high-throughput direct assay, PMID 40015273
- SPOM_SPNCRNA.1389 (SPNCRNA.1389), ncRNA: target of RNA polymerase II cis-regulatory region sequence-specific DNA binding, high-throughput direct assay, PMID 40015273
- SPOM_SPNCRNA.1390 (SPNCRNA.1390), ncRNA: target of RNA polymerase II cis-regulatory region sequence-specific DNA binding, high-throughput direct assay, PMID 40015273
- SPOM_SPNCRNA.1425 (SPNCRNA.1425), ncRNA: target of RNA polymerase II cis-regulatory region sequence-specific DNA binding, high-throughput direct assay, PMID 40015273
- SPOM_SPNCRNA.1435 (SPNCRNA.1435), ncRNA: target of RNA polymerase II cis-regulatory region sequence-specific DNA binding, high-throughput direct assay, PMID 40015273
- SPOM_SPNCRNA.1441 (SPNCRNA.1441), ncRNA: target of RNA polymerase II cis-regulatory region sequence-specific DNA binding, high-throughput direct assay, PMID 40015273
- SPOM_SPNCRNA.1446 (SPNCRNA.1446), ncRNA: target of RNA polymerase II cis-regulatory region sequence-specific DNA binding, high-throughput direct assay, PMID 40015273
- SPOM_SPNCRNA.1453 (SPNCRNA.1453), ncRNA: target of RNA polymerase II cis-regulatory region sequence-specific DNA binding, high-throughput direct assay, PMID 40015273
- SPOM_SPNCRNA.1455 (SPNCRNA.1455), ncRNA: target of RNA polymerase II cis-regulatory region sequence-specific DNA binding, high-throughput direct assay, PMID 40015273
- SPOM_SPNCRNA.1460 (SPNCRNA.1460), ncRNA: target of RNA polymerase II cis-regulatory region sequence-specific DNA binding, high-throughput direct assay, PMID 40015273
- SPOM_SPNCRNA.1471 (SPNCRNA.1471), ncRNA: target of RNA polymerase II cis-regulatory region sequence-specific DNA binding, high-throughput direct assay, PMID 40015273
- SPOM_SPNCRNA.154 (SPNCRNA.154), ncRNA: target of RNA polymerase II cis-regulatory region sequence-specific DNA binding, high-throughput direct assay, PMID 40015273
- SPOM_SPNCRNA.1609 (SPNCRNA.1609), ncRNA: target of RNA polymerase II cis-regulatory region sequence-specific DNA binding, high-throughput direct assay, PMID 40015273
- SPOM_SPNCRNA.163 (SPNCRNA.163), ncRNA: target of RNA polymerase II cis-regulatory region sequence-specific DNA binding, high-throughput direct assay, PMID 40015273
- SPOM_SPNCRNA.1640 (SPNCRNA.1640), ncRNA: target of RNA polymerase II cis-regulatory region sequence-specific DNA binding, high-throughput direct assay, PMID 40015273
- SPOM_SPNCRNA.1645 (SPNCRNA.1645), ncRNA: target of RNA polymerase II cis-regulatory region sequence-specific DNA binding, high-throughput direct assay, PMID 40015273
- SPOM_SPNCRNA.1694 (SPNCRNA.1694), ncRNA: target of RNA polymerase II cis-regulatory region sequence-specific DNA binding, high-throughput direct assay, PMID 40015273
- SPOM_SPNCRNA.200 (SPNCRNA.200), ncRNA: target of RNA polymerase II cis-regulatory region sequence-specific DNA binding, high-throughput direct assay, PMID 40015273
- SPOM_SPNCRNA.215 (SPNCRNA.215), ncRNA: target of RNA polymerase II cis-regulatory region sequence-specific DNA binding, high-throughput direct assay, PMID 40015273
- SPOM_SPNCRNA.253 (SPNCRNA.253), ncRNA: target of RNA polymerase II cis-regulatory region sequence-specific DNA binding, high-throughput direct assay, PMID 40015273
- SPOM_SPNCRNA.255 (SPNCRNA.255), ncRNA: target of RNA polymerase II cis-regulatory region sequence-specific DNA binding, high-throughput direct assay, PMID 40015273
- SPOM_SPNCRNA.292 (SPNCRNA.292), ncRNA: target of RNA polymerase II cis-regulatory region sequence-specific DNA binding, high-throughput direct assay, PMID 40015273
- SPOM_SPNCRNA.298 (SPNCRNA.298), ncRNA: target of RNA polymerase II cis-regulatory region sequence-specific DNA binding, high-throughput direct assay, PMID 40015273
- prl32 (SPNCRNA.32), ncRNA: target of RNA polymerase II cis-regulatory region sequence-specific DNA binding, high-throughput direct assay, PMID 40015273
- SPOM_SPNCRNA.439 (SPNCRNA.439), ncRNA: target of RNA polymerase II cis-regulatory region sequence-specific DNA binding, high-throughput direct assay, PMID 40015273
- SPOM_SPNCRNA.525 (SPNCRNA.525), ncRNA: target of RNA polymerase II cis-regulatory region sequence-specific DNA binding, high-throughput direct assay, PMID 40015273
- SPOM_SPNCRNA.529 (SPNCRNA.529), ncRNA: target of RNA polymerase II cis-regulatory region sequence-specific DNA binding, high-throughput direct assay, PMID 40015273
- SPNCRNA.5824: target of RNA polymerase II cis-regulatory region sequence-specific DNA binding, high-throughput direct assay, PMID 40015273
- SPOM_SPNCRNA.603 (SPNCRNA.603), ncRNA: target of RNA polymerase II cis-regulatory region sequence-specific DNA binding, high-throughput direct assay, PMID 40015273
- SPOM_SPNCRNA.697 (SPNCRNA.697), ncRNA: target of RNA polymerase II cis-regulatory region sequence-specific DNA binding, high-throughput direct assay, PMID 40015273
- SPNCRNA.7334: target of RNA polymerase II cis-regulatory region sequence-specific DNA binding, high-throughput direct assay, PMID 40015273
- SPOM_SPNCRNA.777 (SPNCRNA.777), ncRNA: target of RNA polymerase II cis-regulatory region sequence-specific DNA binding, high-throughput direct assay, PMID 40015273
- SPOM_SPNCRNA.779 (SPNCRNA.779), ncRNA: target of RNA polymerase II cis-regulatory region sequence-specific DNA binding, high-throughput direct assay, PMID 40015273
- SPOM_SPNCRNA.837 (SPNCRNA.837), ncRNA: target of RNA polymerase II cis-regulatory region sequence-specific DNA binding, high-throughput direct assay, PMID 40015273
- SPOM_SPNCRNA.872 (SPNCRNA.872), ncRNA: target of RNA polymerase II cis-regulatory region sequence-specific DNA binding, high-throughput direct assay, PMID 40015273
- SPOM_SPNCRNA.873 (SPNCRNA.873), ncRNA: target of RNA polymerase II cis-regulatory region sequence-specific DNA binding, high-throughput direct assay, PMID 40015273
- SPOM_SPNCRNA.897 (SPNCRNA.897), ncRNA: target of RNA polymerase II cis-regulatory region sequence-specific DNA binding, high-throughput direct assay, PMID 40015273
- SPOM_SPNCRNA.904 (SPNCRNA.904), ncRNA: target of RNA polymerase II cis-regulatory region sequence-specific DNA binding, high-throughput direct assay, PMID 40015273
- SPOM_SPNCRNA.917 (SPNCRNA.917), ncRNA: target of RNA polymerase II cis-regulatory region sequence-specific DNA binding, high-throughput direct assay, PMID 40015273
- SPOM_SPNCRNA.92 (SPNCRNA.92), ncRNA: target of RNA polymerase II cis-regulatory region sequence-specific DNA binding, high-throughput direct assay, PMID 40015273
- SPOM_SPNCRNA.927 (SPNCRNA.927), ncRNA: target of RNA polymerase II cis-regulatory region sequence-specific DNA binding, high-throughput direct assay, PMID 40015273
- SPOM_SPNCRNA.93 (SPNCRNA.93), ncRNA: target of RNA polymerase II cis-regulatory region sequence-specific DNA binding, high-throughput direct assay, PMID 40015273
- SPOM_SPNCRNA.954 (SPNCRNA.954), ncRNA: target of RNA polymerase II cis-regulatory region sequence-specific DNA binding, high-throughput direct assay, PMID 40015273
- SPOM_SPNCRNA.963 (SPNCRNA.963), ncRNA: target of RNA polymerase II cis-regulatory region sequence-specific DNA binding, high-throughput direct assay, PMID 40015273
- SPOM_SPNCRNA.995 (SPNCRNA.995), ncRNA: target of RNA polymerase II cis-regulatory region sequence-specific DNA binding, high-throughput direct assay, PMID 40015273
- SPOM_SPNCRNA.996 (SPNCRNA.996), ncRNA: target of RNA polymerase II cis-regulatory region sequence-specific DNA binding, high-throughput direct assay, PMID 40015273
- snoR38 (SPSNORNA.15), ncRNA: target of RNA polymerase II cis-regulatory region sequence-specific DNA binding, high-throughput direct assay, PMID 40015273
- snoR54 (SPSNORNA.22), ncRNA: target of RNA polymerase II cis-regulatory region sequence-specific DNA binding, high-throughput direct assay, PMID 40015273
- snR95 (SPSNORNA.47), ncRNA: target of RNA polymerase II cis-regulatory region sequence-specific DNA binding, high-throughput direct assay, PMID 40015273

Regulon: sak1 regulon
Regulator gene: SPAC3G9.14, DNA-binding transcription factor Sak1
